Ppp1r1b (MGI:MGI:94860)
Organism: Mus musculus
Type: Gene Ontology causal activity model

Annotated activities:
- Ppp1r1b acts causally upstream of or within response to amphetamine [PMID 17010100]
- Ppp1r1b acts causally upstream of or within negative regulation of female receptivity [PMID 10669419]
- Ppp1r1b acts causally upstream of or within cellular response to cocaine [PMID 18496528]
- Ppp1r1b acts causally upstream of or within locomotory behavior (part of response to morphine) [PMID 18496528]
- Ppp1r1b acts causally upstream of or within visual learning [PMID 17010100]
- PR:000049833 acts causally upstream of or within protein phosphorylation (occurs in striatum neuron) [PMID 18496528]
- Ppp1r1b acts causally upstream of or within DNA-templated transcription [PMID 10854268]
- Ppp1r1b acts causally upstream of or within response to morphine [PMID 18496528]
- Ppp1r1b acts causally upstream of or within behavioral response to cocaine [PMID 18496528]
- Ppp1r1b has protein phosphatase inhibitor activity [PMID 10854268]
- Ppp1r1b has protein serine/threonine phosphatase inhibitor activity [PMID 1533862]
Other statements:
- PR:000049833 (located in nucleus (part of striatum neuron)) [PMID 18496528]
- PR:000049834 (located in cytoplasm) [PMID 18496528]
- PR:000049834 (located in cytosol) [PMID 27998980]
- PR:000049838 (located in nucleus (part of medium spiny neuron)) [PMID 27998980]
- PR:000049838 (located in nucleus) [PMID 18496528]
- Ppp1r1b (located in cytoplasm (part of striatum neuron)) [PMID 18496528]
- Ppp1r1b (located in cytoplasm) [PMID 1533862]
- Ppp1r1b (located in neuronal cell body) [PMID 18923023]
- Ppp1r1b (located in nucleus (part of striatum neuron)) [PMID 18496528]